Pathway figure: A framework for modeling bioelectrical signaling
Paper: Molecular bioelectricity in developmental biology: New tools and recent discoveries. Michael Levin. Bioessays. ;34(3):205-217. PMC3430077, F3
Automatic matches of the figure's words to Homo sapiens gene names (unchecked): KCNE1, KCNQ1, RASA1

Caption: A framework for modeling bioelectrical signaling. A comprehensive model synthesizing bioelectrical and genetic pathway elements must integrate physiological descriptions of the ion channels and pumps expressed in cells into a quantitative picture of the voltage gradients, their effects on movement of small signaling molecules through gap junctions and membrane transporters, and ultimately effects on second messenger pathways and transcriptional responses. Here is shown a representative system (motivated by current models of early left-right patterning of frog embryos; the schematic was modified after Fig. 7B of [] drawn by Junji Morokuma). Differential expression and function of well-characterized channels and pumps (e.g. V-ATPase, KCNQ1, and Katp) form circuits that establish distinct Vmem levels in different cells; this process can be mathematically modeled (as has been done for kidney, lens, and inner ear tissues) based on the known physiological properties of the translocators involved. The resulting voltage gradients gate gap junction connectivity states between adjacent cells, as well as exert electromotive force that regulates the movement of small signaling molecules (e.g. 5HT serotonin). This movement can be simulated using particle-tracking or differential equations. The resulting morphogen gradients can activate transcriptional changes, setting up prepatterns of gene expression that mirror the earlier voltage gradients, regionalizing tissues and closing the link between bioelectric events and specification of anatomy.
